# Diphenoxylate hydrochloride (USP)
KEGG drug D03860

Properties
* Formula: C30H32N2O2. HCl
* Exact mass: 488.2231
* Mol weight: 489.05

Efficacy
* Antidiarrheal, Antiperistaltic, Opioid receptor agonist

Targets
* OPRM1

Pathways of the targets
* Neuroactive ligand-receptor interaction (hsa04080)

Class
* Neuropsychiatric agent
* DG01564  Opioid receptor agonist
* DG01563  mu-Opioid receptor agonist

Classification
* Anatomical Therapeutic Chemical (ATC) classification > A ALIMENTARY TRACT AND METABOLISM > A07 ANTIDIARRHEALS, INTESTINAL ANTIINFLAMMATORY/ANTIINFECTIVE AGENTS > A07D ANTIPROPULSIVES > A07DA Antipropulsives > A07DA01 Diphenoxylate
* Drug groups > Neuropsychiatric agent > DG01564  Opioid receptor agonist > DG01563  mu-Opioid receptor agonist > DG00090  Diphenoxylate
* Target-based classification of drugs > G Protein-coupled receptors > Rhodopsin family > Opioid > OPRM1

Comment
* Component of Colonaid (TN)
* ATC code: A07DA01
* Chemical structure group: DG00090
* Product (mixture): D00301<US>

Cross-references
* CAS: 3810-80-8
* PubChem: 17397945
* ChEBI: 59784
* LigandBox: D03860
* J-GLOBAL: J281.217G
